Caption: The interplay between mitochondria-metabolism-calcium homeostasis constitutes a core pathological triad in AD: a vicious cycle involving mitochondrial damage (disruption of respiratory chain complexes leading to reduced ATP production, activation of anaerobic glycolysis causing lactic acidosis, and β-oxidation impairment resulting in fatty acid accumulation and lipotoxicity), metabolic storm (hyperglycemia/hyperlipidemia-induced mitochondrial overload and ROS burst, along with Aβ/tau-mediated calcium channel dysfunction), and calcium crisis (MCU-mediated calcium influx combined with pathological mPTP opening, triggering calcium overload, membrane potential collapse, and apoptosis). Compensatory mechanisms partially counteract these damages through the AMPK pathway (energy-sensing inhibition of lipid synthesis via ACC phosphorylation and PGC-1α activation to promote mitochondrial biogenesis) and the SIRT1 axis (NAD+-dependent deacetylation enhancing PGC-1α activity for mitochondrial repair). AD-specific pathways include Aβ/tau toxicity (direct activation of calcium channels driving pathological influx), the CypD-mPTP axis (oxidative stress-induced mitochondrial content leakage), and CaMKⅡ dysregulation (aberrant MCU phosphorylation exacerbating calcium uptake imbalance). Cascade amplification manifests as metabolite accumulation (fatty acids/lactate altering membrane fluidity and ion channel function), a ROS-calcium death spiral (ROS↑→mPTP opening→Ca2+↑→ROS↑ loop), and inflammatory disruption (ox-LDL-induced ER calcium release via PLC/IP3 signaling). Ultimately, these dysfunctions converge into terminal pathways: CytC release activating apoptotic cascades, PKC/PLA2/CaN-driven metabolic collapse, and hippocampal/cortical neuron loss causing cognitive decline, collectively shaping AD’s irreversible pathological endpoint (red highlights: pathological processes; blue: repair mechanisms; yellow: AD-specific pathways)
Paper: Three-dimensional interactive network: Mitochondrial-metabolic-calcium homeostasis driving Alzheimer’s disease. Tingting Liu, et al. Genes Dis. 2026 May;13(3). PMC12874427, F4
Pathway figure: Three-dimensional interactive network: Mitochondrial-metabolic-calcium homeostasis driving Alzheimer’s disease
